Reaction: ADP-ribose pyrophosphate + Nicotinamide <=> NAD+ + Diphosphate
KEGG reaction R13799

Equation
ADP-ribose pyrophosphate + Nicotinamide <=> NAD+ + Diphosphate
